MNXR130903: xanthine oxidase

Reaction: 7H-purine + O2 + H2O = 8-Hydroxypurine + H2O2
Mass and charge balanced.
Compounds:
- 7H-purine (MNXM1102325; chebi:17258), C5H4N4, charge 0, SMILES C1=NC=NC2=C1NC=N2
- O2 (MNXM735438; chebi:15379), O2, charge 0, SMILES O=O
- H2O (WATER; mnx:WATER), H2O, charge 0, SMILES [H]O[H]
- 8-Hydroxypurine (MNXM731241; chebi:179178), C5H4N4O, charge 0, SMILES O=C1NC2=C(N=CN=C2)N1
- H2O2 (MNXM732620; chebi:16240), H2O2, charge 0, SMILES [H]OO[H]
EC numbers: 1.17.3.2 (xanthine oxidase)

The same reaction in each source database:
- SABIO-RK 11906: H2O + O2 + Purine = H2O2 + 7,9-Dihydropurin-8-one
